altenusin
Homo sapiens, Comparative Toxicogenomics Database, MeSH C095643

Altenusin results in decreased activity of protein:
- TOP2A (PMID 27682608)
